Outer capsid protein VP4 (UniProt Q08778, HMDBP14286); also called Hemagglutinin

Organism: Human rotavirus (strain MC35)
Specific function: Spike-forming protein that mediates virion attachment to the host epithelial cell receptors and plays a major role in cell penetration, determination of host range restriction and virulence. Rotavirus attachment and entry into the host cell probably involves multiple sequential contacts between the outer capsid proteins VP4 and VP7, and the cell receptors. It is subsequently lost, together with VP7, following virus entry into the host cell. Following entry into the host cell, low intracellular or intravesicular Ca(2+) concentration probably causes the calcium-stabilized VP7 trimers to dissociate from the virion. This step is probably necessary for the membrane-disrupting entry step and the release of VP4, which is locked onto the virion by VP7. During the virus exit from the host cell, VP4 seems to be required to target the newly formed virions to the host cell lipid rafts.Forms the spike 'foot' and 'body' and acts as a membrane permeabilization protein that mediates release of viral particles from endosomal compartments into the cytoplasm. During entry, the part of VP5* that protrudes from the virus folds back on itself and reorganizes from a local dimer to a trimer. This reorganization may be linked to membrane penetration by exposing VP5* hydrophobic region. In integrin-dependent strains, VP5* targets the integrin heterodimer ITGA2/ITGB1 for cell attachment.Forms the head of the spikes and mediates the recognition of specific host cell surface glycans. It is the viral hemagglutinin and an important target of neutralizing antibodies. In sialic acid-dependent strains, VP8* binds to host cell sialic acid, most probably a ganglioside, providing the initial contact. In some other strains, VP8* mediates the attachment to histo-blood group antigens (HBGAs) for viral entry.
Domains: Rota_VP4_MID (PF17477), VP4_helical (PF17478)

Gene Ontology
Biological process: viral entry via permeabilization of inner membrane; permeabilization of host organelle membrane involved in viral entry into host cell; virion attachment to host cell
Cellular component: host cytoskeleton; host cell rough endoplasmic reticulum; host cell endoplasmic reticulum-Golgi intermediate compartment; viral outer capsid; host cell plasma membrane; membrane

References
PMID 16575520, PMID 11907248, PMID 8178429, PMID 8393244